Ortholog: aliphatic (R)-hydroxynitrile lyase
KEGG ortholog K14577
EC: 4.1.2.46

## Reactions catalysed
- Acetone cyanohydrin <=> Hydrogen cyanide + Acetone (R01553)
- Cyanohydrin <=> Ketone + Cyanide ion (R02811)
- (2R)-2-Hydroxy-2-methylbutanenitrile <=> Methyl ethyl ketone + Hydrogen cyanide (R09358)

## Pathways
- Cyanoamino acid metabolism (map00460)
- Metabolic pathways (map01100)
- Biosynthesis of secondary metabolites (map01110)

## Functional classification
- Enzymes > 4. Lyases > 4.1  Carbon-carbon lyases > 4.1.2  Aldehyde-lyases > 4.1.2.46  aliphatic (R)-hydroxynitrile lyase

## References
- Trummler K and Wajant H. Molecular cloning of acetone cyanohydrin lyase from flax (Linum usitatissimum). Definition of a novel class of hydroxynitrile lyases. J Biol Chem 272:4770-4 (1997) PMID:9030531
